PDXK (Homo sapiens): relations recorded in Recon X
Pathway Commons derived these pairs by rule from the database's reactions. Any PMIDs belong to those reactions, and may not test the pair.

PDXK catalyses a step that precedes the step catalysed by PNPO [PMID 6380540, 10987144, 12824491, 15182361, 15249053].
PDXK controls consumption of pyridoxal [PMID 10987144, 15249053]; pyridoxaminium(1+) [PMID 10987144]; pyridoxine [PMID 10987144, 15249053].
PDXK controls production of pyridoxal 5'-phosphate(2-) [PMID 10987144, 15249053]; pyridoxamine 5'-phosphate(1-) [PMID 10987144]; pyridoxine 5'-phosphate(2-) [PMID 10987144].